ZNF189 (Homo sapiens): relations recorded in Comparative Toxicogenomics Database
Gene-to-gene relations here were derived automatically, often by joining two papers through a shared chemical. They need not mean that one gene acts on the other.

ZNF189 has its expression controlled by INS [PMID 28628672].
ZNF189 is affected by 2-methylcholine [PMID 21179406]; 3-isobutyl-1-methyl-7H-xanthine [PMID 28628672]; 5-azacytidine [PMID 20823114]; N(alpha)-methyl-L-tryptophan [PMID 31054353]; aflatoxin B1 [PMID 22100608]; aflatoxin M1 [PMID 30928695]; benzo[a]pyrene [PMID 32234424]; bisphenol F [PMID 28628672]; cadmium atom [PMID 35301059]; copper(II) sulfate [PMID 19549813]; cyclosporin A [PMID 20106945, 25562108]; dexamethasone [PMID 28628672]; dicrotophos [PMID 28302478]; doxorubicin [PMID 29803840]; geraniol [PMID 27683099]; indometacin [PMID 28628672]; lead(0) [PMID 28903495]; paracetamol [PMID 21420995, 22230336, 29067470]; quercetin [PMID 21632981]; sodium arsenite [PMID 28595984, 34032870]; sunitinib [PMID 31533062]; urethane [PMID 28818685]; valproic acid [PMID 23179753, 25979313, 28001369, 29154799].